Organism: Homo sapiens

Steps in order:

(1) uPAR precursor + acyl-GPI -> uPAR-acyl-GPI + uPAR propeptide
In the endoplasmic reticulum, the precursor form of urokinase plasminogen activator receptor is transamidated at residue 305, replacing the 30 carboxyterminal residues of the protein with an acylated glucosylphosphatidylinositol (acyl-GPI) moiety. The released carboxyterminal propeptide has no known function. The reaction is catalyzed by GPI transamidase, a complex of at least five proteins associated with the lumenal surface of the endoplasmic reticulum membrane (Yu et al. 1997; Ohishi et al. 2001; Hong et al. 2003).
Equation: (ethanolamineP) mannose (a1-2) (ethanolamineP) mannose (a1-6) (ethanolamineP) mannose (a1-4) glucosaminyl-acyl-PI [lumenal side of endoplasmic reticulum membrane] + PLAUR(23-335) [endoplasmic reticulum membrane] → GPI-PLAUR [endoplasmic reticulum membrane] + PLAUR(306-335) [endoplasmic reticulum lumen]
Enzyme or catalyst: GPI transamidase [endoplasmic reticulum membrane], GPI-anchor transamidase activity (active unit: PIGK) (EC 3)
Where:
  GPI-PLAUR: with glycine amide at 305
  GPI transamidase = complex of PIGU, PIGS, GPAA1, PIGK, PIGT
References, PMID: 9356492, 11483512, 12802054
Follows, from another pathway: mannose (a1-2) mannose (a1-6) (ethanolamineP) mannose (a1-4) glucosaminyl-acyl-PI + phosphatidylethanolamine -> (ethanolamineP) mannose (a1-2) mannose (a1-6) (ethanolamineP) mannose (a1-4) glucosaminyl-acyl-PI (acyl-GPI) + diacylglycerol
Next: step 2

(2) uPAR-acyl-GPI + H2O -> uPAR + long-chain fatty acid
The fatty acid group added to inositol in the fourth step of GPI biosynthsis is removed from GPI-conjugated uPAR. This hydrolysis event occurs in the endoplasmic reticulum and appears to be associated with efficient transport of the conjugated protein from the endoplasmic reticulum to the Golgi apparatus (Tanaka et al. 2004).
Equation: H2O [endoplasmic reticulum lumen] + GPI-PLAUR [endoplasmic reticulum membrane] → LCFA(-) [endoplasmic reticulum membrane] + PLAUR [endoplasmic reticulum membrane]
Enzyme or catalyst: PGAP1 [endoplasmic reticulum membrane], hydrolase activity, acting on ester bonds (EC 3.1)
Where:
  LCFA(-) = long-chain fatty acid anion
References, PMID: 14734546

Genes (7): GPAA1, PGAP1, PIGK, PIGS, PIGT, PIGU, PLAUR

Name of the pathway: Attachment of GPI anchor to uPAR
Reactome R-HSA-162791; GO: attachment of GPI anchor to protein (GO:0016255)

Part of: Post-translational modification: synthesis of GPI-anchored proteins

The mature form of urokinase plasminogen activator receptor (uPAR) is attached to the plasma membrane by a glycosylphosphatidylinositol (GPI) anchor (Ploug et al. 1991). As nascent uPAR polypeptide moves into the lumen of the endoplasmic reticulum, it is attacked by a transamidase complex that cleaves the uPAR polypeptide after residue 305, releasing the carboxyterminal peptide of uPAR and replacing it with an acylated GPI moiety. In a second step, the GPI moiety is deacylated, yielding a uPAR-GPI conjugate that can be efficiently transported to the Golgi apparatus.
References, PMID: 1846368